A mathematical model


Rules and equations
- d(V_membrane)/dt = (-1) / 1 * (i_K1 + i_to + i_Kr + i_Ks + i_CaL + i_NaK + i_Na + i_b_Na + i_NaCa + i_b_Ca + i_p_K + i_p_Ca + i_Stim)
- d(Xr1)/dt = (xr1_inf - Xr1) / tau_xr1
- d(Xr2)/dt = (xr2_inf - Xr2) / tau_xr2
- d(Xs)/dt = (xs_inf - Xs) / tau_xs
- d(m)/dt = (m_inf - m) / tau_m
- d(h)/dt = (h_inf - h) / tau_h
- d(j)/dt = (j_inf - j) / tau_j
- d(d_L_type_Ca_current_d_gate)/dt = (d_inf - d_L_type_Ca_current_d_gate) / tau_d
- d(f)/dt = (f_inf - f) / tau_f
- d(f2)/dt = (f2_inf - f2) / tau_f2
- d(fCass)/dt = (fCass_inf - fCass) / tau_fCass
- d(s)/dt = (s_inf - s) / tau_s
- d(r)/dt = (r_inf - r) / tau_r
- d(R_prime)/dt = (-k2) * Ca_ss_calcium_dynamics * R_prime + k4 * (1 - R_prime)
- d(Ca_i)/dt = Ca_i_bufc * ((i_leak - i_up) * V_sr / V_c + i_xfer - 1 * (i_b_Ca + i_p_Ca - 2 * i_NaCa) * Cm / (2 * 1 * V_c * F))
- d(Ca_SR)/dt = Ca_sr_bufsr * (i_up - (i_rel + i_leak))
- d(Ca_ss_calcium_dynamics)/dt = Ca_ss_bufss * ((-1) * i_CaL * Cm / (2 * 1 * V_ss * F) + i_rel * V_sr / V_ss - i_xfer * V_c / V_ss)
- d(Na_i)/dt = (-1) * (i_Na + i_b_Na + 3 * i_NaK + 3 * i_NaCa) / (1 * V_c * F) * Cm
- d(K_i)/dt = (-1) * (i_K1 + i_to + i_Kr + i_Ks + i_p_K + i_Stim - 2 * i_NaK) / (1 * V_c * F) * Cm
- i_Stim = Istim
- E_Na = R * T / F * ln(Na_o / Na_i)
- E_K = R * T / F * ln(K_o / K_i)
- E_Ks = R * T / F * ln((K_o + P_kna * Na_o) / (K_i + P_kna * Na_i))
- E_Ca = 0.5 * R * T / F * ln(Ca_o / Ca_i)
- alpha_K1 = 0.1 / (1 + exp(0.06 * (V_membrane - E_K - 200)))
- beta_K1 = (3 * exp(0.0002 * (V_membrane - E_K + 100)) + exp(0.1 * (V_membrane - E_K - 10))) / (1 + exp((-0.5) * (V_membrane - E_K)))
- xK1_inf = alpha_K1 / (alpha_K1 + beta_K1)
- i_K1 = g_K1 * xK1_inf * sqrt(K_o / 5.4) * (V_membrane - E_K)
- i_Kr = g_Kr * sqrt(K_o / 5.4) * Xr1 * Xr2 * (V_membrane - E_K)
- xr1_inf = 1 / (1 + exp((-(26 + V_rapid_time_dependent_potassium_current_Xr1_gate)) / 7))
- alpha_xr1 = 450 / (1 + exp((-(45 + V_rapid_time_dependent_potassium_current_Xr1_gate)) / 10))
- beta_xr1 = 6 / (1 + exp((V_rapid_time_dependent_potassium_current_Xr1_gate + 30) / 11.5))
- tau_xr1 = 1 * alpha_xr1 * beta_xr1
- xr2_inf = 1 / (1 + exp((V_rapid_time_dependent_potassium_current_Xr2_gate + 88) / 24))
- alpha_xr2 = 3 / (1 + exp((-(60 + V_rapid_time_dependent_potassium_current_Xr2_gate)) / 20))
- beta_xr2 = 1.12 / (1 + exp((V_rapid_time_dependent_potassium_current_Xr2_gate - 60) / 20))
- tau_xr2 = 1 * alpha_xr2 * beta_xr2
- i_Ks = g_Ks * Xs^2 * (V_membrane - E_Ks)
- xs_inf = 1 / (1 + exp((-(5 + V_slow_time_dependent_potassium_current_Xs_gate)) / 14))
- alpha_xs = 1400 / sqrt(1 + exp((5 - V_slow_time_dependent_potassium_current_Xs_gate) / 6))
- beta_xs = 1 / (1 + exp((V_slow_time_dependent_potassium_current_Xs_gate - 35) / 15))
- tau_xs = 1 * alpha_xs * beta_xs + 80
- i_Na = g_Na * m^3 * h * j * (V_membrane - E_Na)
- m_inf = 1 / (1 + exp((-(56.86 + V_fast_sodium_current_m_gate)) / 9.03))^2
- alpha_m = 1 / (1 + exp((-(60 + V_fast_sodium_current_m_gate)) / 5))
- beta_m = 0.1 / (1 + exp((V_fast_sodium_current_m_gate + 35) / 5)) + 0.1 / (1 + exp((V_fast_sodium_current_m_gate - 50) / 200))
- tau_m = 1 * alpha_m * beta_m
- h_inf = 1 / (1 + exp((V_fast_sodium_current_h_gate + 71.55) / 7.43))^2
- alpha_h = {0.057 * exp((-(V_fast_sodium_current_h_gate + 80)) / 6.8) if V_fast_sodium_current_h_gate + 40 < 0; otherwise 0}
- beta_h = {2.7 * exp(0.079 * V_fast_sodium_current_h_gate) + 310000 * exp(0.3485 * V_fast_sodium_current_h_gate) if V_fast_sodium_current_h_gate + 40 < 0; otherwise 0.77 / (0.13 * (1 + exp((V_fast_sodium_current_h_gate + 10.66) / (-11.1))))}
- tau_h = 1 / (alpha_h + beta_h)
- j_inf = 1 / (1 + exp((V_fast_sodium_current_j_gate + 71.55) / 7.43))^2
- alpha_j = {((-25428) * exp(0.2444 * V_fast_sodium_current_j_gate) - 6.948e-06 * exp((-0.04391) * V_fast_sodium_current_j_gate)) * (V_fast_sodium_current_j_gate + 37.78) / 1 / (1 + exp(0.311 * (V_fast_sodium_current_j_gate + 79.23))) if V_fast_sodium_current_j_gate + 40 < 0; otherwise 0}
- beta_j = {0.02424 * exp((-0.01052) * V_fast_sodium_current_j_gate) / (1 + exp((-0.1378) * (V_fast_sodium_current_j_gate + 40.14))) if V_fast_sodium_current_j_gate - 40 < 0; otherwise 0.6 * exp(0.057 * V_fast_sodium_current_j_gate) / (1 + exp((-0.1) * (V_fast_sodium_current_j_gate + 32)))}
- tau_j = 1 / (alpha_j + beta_j)
- i_b_Na = g_bna * (V_membrane - E_Na)
- i_CaL = g_CaL * d_calcium_dynamics * f * f2 * fCass * 4 * (V_membrane - 15) * F^2 / (R * T) * (0.25 * Ca_ss_calcium_dynamics * exp(2 * (V_membrane - 15) * F / (R * T)) - Ca_o) / (exp(2 * (V_membrane - 15) * F / (R * T)) - 1)
- d_inf = 1 / (1 + exp((-(8 + V_L_type_Ca_current_d_gate)) / 7.5))
- alpha_d = 1.4 / (1 + exp((-(35 + V_L_type_Ca_current_d_gate)) / 13)) + 0.25
- beta_d = 1.4 / (1 + exp((V_L_type_Ca_current_d_gate + 5) / 5))
- gamma_d = 1 / (1 + exp((50 - V_L_type_Ca_current_d_gate) / 20))
- tau_d = 1 * alpha_d * beta_d + gamma_d
- f_inf = 1 / (1 + exp((V_L_type_Ca_current_f_gate + 20) / 7))
- tau_f = 1102.5 * exp((-(V_L_type_Ca_current_f_gate + 27)^2) / 225) + 200 / (1 + exp((13 - V_L_type_Ca_current_f_gate) / 10)) + 180 / (1 + exp((V_L_type_Ca_current_f_gate + 30) / 10)) + 20
- f2_inf = 0.67 / (1 + exp((V_L_type_Ca_current_f2_gate + 35) / 7)) + 0.33
- tau_f2 = 562 * exp((-(V_L_type_Ca_current_f2_gate + 27)^2) / 240) + 31 / (1 + exp((25 - V_L_type_Ca_current_f2_gate) / 10)) + 80 / (1 + exp((V_L_type_Ca_current_f2_gate + 30) / 10))
- fCass_inf = 0.6 / (1 + (Ca_ss_L_type_Ca_current_fCass_gate / 0.05)^2) + 0.4
- tau_fCass = 80 / (1 + (Ca_ss_L_type_Ca_current_fCass_gate / 0.05)^2) + 2
- i_b_Ca = g_bca * (V_membrane - E_Ca)
- i_to = g_to * r * s * (V_membrane - E_K)
- s_inf = 1 / (1 + exp((V_transient_outward_current_s_gate + 20) / 5))
- tau_s = 85 * exp((-(V_transient_outward_current_s_gate + 45)^2) / 320) + 5 / (1 + exp((V_transient_outward_current_s_gate - 20) / 5)) + 3
- r_inf = 1 / (1 + exp((20 - V_transient_outward_current_r_gate) / 6))
- tau_r = 9.5 * exp((-(V_transient_outward_current_r_gate + 40)^2) / 1800) + 0.8
- i_NaK = P_NaK * K_o / (K_o + K_mk) * Na_i / (Na_i + K_mNa) / (1 + 0.1245 * exp((-0.1) * V_membrane * F / (R * T)) + 0.0353 * exp((-V_membrane) * F / (R * T)))
- i_NaCa = K_NaCa * (exp(gamma * V_membrane * F / (R * T)) * Na_i^3 * Ca_o - exp((gamma - 1) * V_membrane * F / (R * T)) * Na_o^3 * Ca_i * alpha) / ((Km_Nai^3 + Na_o^3) * (Km_Ca + Ca_o) * (1 + K_sat * exp((gamma - 1) * V_membrane * F / (R * T))))
- i_p_Ca = g_pCa * Ca_i / (Ca_i + K_pCa)
- i_p_K = g_pK * (V_membrane - E_K) / (1 + exp((25 - V_membrane) / 5.98))
- i_rel = V_rel * O * (Ca_SR - Ca_ss_calcium_dynamics)
- i_up = Vmax_up / (1 + K_up^2 / Ca_i^2)
- i_leak = V_leak * (Ca_SR - Ca_i)
- i_xfer = V_xfer * (Ca_ss_calcium_dynamics - Ca_i)
- O = k1 * Ca_ss_calcium_dynamics^2 * R_prime / (k3 + k1 * Ca_ss_calcium_dynamics^2)
- k1 = k1_prime / kcasr
- k2 = k2_prime * kcasr
- kcasr = max_sr - (max_sr - min_sr) / (1 + (EC / Ca_SR)^2)
- Ca_i_bufc = 1 / (1 + Buf_c * K_buf_c / (Ca_i + K_buf_c)^2)
- Ca_sr_bufsr = 1 / (1 + Buf_sr * K_buf_sr / (Ca_SR + K_buf_sr)^2)
- Ca_ss_bufss = 1 / (1 + Buf_ss * K_buf_ss / (Ca_ss_calcium_dynamics + K_buf_ss)^2)
- Istim = {IstimAmplitude if time >= IstimStart and time <= IstimEnd and time - IstimStart - floor((time - IstimStart) / IstimPeriod) * IstimPeriod <= IstimPulseDuration; otherwise 0}

Parameters
V_membrane (V) = -85.23 millivolt; R = 8314.47 joule per mole kelvin; T = 310 kelvin; F = 96485.3 coulomb per millimole; Cm = 0.185 microF; V_c = 0.016404 micrometre3; P_kna = 0.03; g_K1 = 5.405 nanoS per picoF; g_Kr = 0.153 nanoS per picoF; Xr1 = 0.00621; V_rapid_time_dependent_potassium_current_Xr1_gate (V) millivolt; time_rapid_time_dependent_potassium_current_Xr1_gate (time) millisecond
Xr2 = 0.4712; V_rapid_time_dependent_potassium_current_Xr2_gate (V) millivolt; time_rapid_time_dependent_potassium_current_Xr2_gate (time) millisecond; g_Ks = 0.392 nanoS per picoF; Xs = 0.0095; V_slow_time_dependent_potassium_current_Xs_gate (V) millivolt; time_slow_time_dependent_potassium_current_Xs_gate (time) millisecond; g_Na = 14.838 nanoS per picoF; m = 0.00172; V_fast_sodium_current_m_gate (V) millivolt; time_fast_sodium_current_m_gate (time) millisecond; h = 0.7444
V_fast_sodium_current_h_gate (V) millivolt; time_fast_sodium_current_h_gate (time) millisecond; j = 0.7045; V_fast_sodium_current_j_gate (V) millivolt; time_fast_sodium_current_j_gate (time) millisecond; g_bna = 0.00029 nanoS per picoF; g_CaL = 3.98e-05 litre per farad second; d_L_type_Ca_current_d_gate (d) = 3.373e-05; V_L_type_Ca_current_d_gate (V) millivolt; time_L_type_Ca_current_d_gate (time) millisecond; f = 0.7888; V_L_type_Ca_current_f_gate (V) millivolt
time_L_type_Ca_current_f_gate (time) millisecond; f2 = 0.9755; V_L_type_Ca_current_f2_gate (V) millivolt; time_L_type_Ca_current_f2_gate (time) millisecond; fCass = 0.9953; Ca_ss_L_type_Ca_current_fCass_gate (Ca_ss) millimolar; V_L_type_Ca_current_fCass_gate (V) millivolt; time_L_type_Ca_current_fCass_gate (time) millisecond; g_bca = 0.000592 nanoS per picoF; g_to = 0.294 nanoS per picoF; s = 0.999998; V_transient_outward_current_s_gate (V) millivolt
time_transient_outward_current_s_gate (time) millisecond; r = 2.42e-08; V_transient_outward_current_r_gate (V) millivolt; time_transient_outward_current_r_gate (time) millisecond; P_NaK = 2.724 picoA per picoF; K_mk = 1 millimolar; K_mNa = 40 millimolar; K_NaCa = 1000 picoA per picoF; K_sat = 0.1; alpha = 2.5; gamma = 0.35; Km_Ca = 1.38 millimolar
Km_Nai = 87.5 millimolar; g_pCa = 0.1238 picoA per picoF; K_pCa = 0.0005 millimolar; g_pK = 0.0146 nanoS per picoF; Ca_i = 0.000126 millimolar; Ca_o = 2 millimolar; Ca_SR = 3.64 millimolar; Ca_ss_calcium_dynamics (Ca_ss) = 0.00036 millimolar; R_prime = 0.9073; k1_prime = 0.15 per millimolar2 per millisecond; k2_prime = 0.045 per millimolar per millisecond; k3 = 0.06 per millisecond
k4 = 0.005 per millisecond; EC = 1.5 millimolar; max_sr = 2.5; min_sr = 1; V_rel = 0.102 per millisecond; V_xfer = 0.0038 per millisecond; K_up = 0.00025 millimolar; V_leak = 0.00036 per millisecond; Vmax_up = 0.006375 millimolar per millisecond; Buf_c = 0.2 millimolar; K_buf_c = 0.001 millimolar; Buf_sr = 10 millimolar
K_buf_sr = 0.3 millimolar; Buf_ss = 0.4 millimolar; K_buf_ss = 0.00025 millimolar; V_sr = 0.001094 micrometre3; V_ss = 5.468e-05 micrometre3; d_calcium_dynamics (d); Na_i = 8.604 millimolar; Na_o = 140 millimolar; K_i = 136.89 millimolar; K_o = 5.4 millimolar; IstimStart = 10 millisecond; IstimEnd = 50000 millisecond
IstimAmplitude = -52 picoA per picoF; IstimPeriod = 1000 millisecond; IstimPulseDuration = 1 millisecond

This is TenTusscher2006_VentricularCellModel (BioModels MODEL7910499126).

Publication: PMID 16565318

This a model from the article:
Alternans and spiral breakup in a human ventricular tissue model.
ten Tusscher KH, Panfilov AV. Am J Physiol Heart Circ Physiol. (2006) 291(3); H1088-100 16565318 ,
Abstract:
Ventricular fibrillation (VF) is one of the main causes of death in the Western world. According to one hypothesis, the chaotic excitation dynamics during VF are the result of dynamical instabilities in action potential duration (APD) the occurrence of which requires that the slope of the APD restitution curve exceeds 1. Other factors such as electrotonic coupling and cardiac memory also determine whether these instabilities can develop. In this paper we study the conditions for alternans and spiral breakup in human cardiac tissue. Therefore, we develop a new version of our human ventricular cell model, which is based on recent experimental measurements of human APD restitution and includes a more extensive description of intracellular calcium dynamics. We apply this model to study the conditions for electrical instability in single cells, for reentrant waves in a ring of cells, and for reentry in two-dimensional sheets of ventricular tissue. We show that an important determinant for the onset of instability is the recovery dynamics of the fast sodium current. Slower sodium current recovery leads to longer periods of spiral wave rotation and more gradual conduction velocity restitution, both of which suppress restitution-mediated instability. As a result, maximum restitution slopes considerably exceeding 1 (up to 1.5) may be necessary for electrical instability to occur. Although slopes necessary for the onset of instabilities found in our study exceed 1, they are within the range of experimentally measured slopes. Therefore, we conclude that steep APD restitution-mediated instability is a potential mechanism for VF in the human heart.
This model was taken from the CellML repository and automatically converted to SBML.
The original model was: tentusscher, panfilov, 2006, version04
The original CellML model was created by:
Noble, Penny, J
penny.noble(at)dpag.ox.ac.uk
The University of Oxford
Department of Physiology, Anatomy and Genetics